An integrative view of glutamine metabolism
Take Advantage of Glutamine Anaplerosis, the Kernel of the Metabolic Rewiring in Malignant Gliomas. Filipa Martins, et al. Biomolecules. 2020 Oct;10(10):1370. PMC7599606, Figure 2

An integrative view of glutamine metabolism. Glutamine (Gln) is a core nutrient in cell metabolism. Gln can be synthesized within the cancer cell, by glutamine synthase (GS) or be taken up from the tumor microenvironment, though different transporters, as SNAT3 and ASCT2. Gln is catalyzed by glutaminases (GLS) enzymes and glutamate (Glu) is generated. Glu can be uptaken from the tumor microenvironment in a process mediated by transporters such as GLT-1 and GLAST. Glu controls the entrance of cystine (Cys-Cys) in the cell, mediated by xc– antiporter; Cys-Cys is then converted into cysteine (Cys). Gln-derived Glu is used as a nitrogen source in the synthesis of serine (Ser) from glucose (Gluc)-derived 3-phosphoglycerate (3-PG). Serine (Ser) can be converted into glycine (Gly) that supplies one-carbon metabolism (folate cycle plus methionine cycle) from which cysteine (Cys) is synthesized through the transsulfuration pathway (TSP). Glu, Cys and Gly are the three components of glutathione (GSH), whose synthesis occurs in two steps. In the first step, Glu and Cys are linked by glutamyl-cysteine ligase (GCL) and afterward, Gly is added to the dipeptide Glu-Cys by glutathione synthase (GSH-S). Gln-derived Glu can be converted into α-ketoglutarate (α-KG) and enter the tricarboxylic acids (TCA) cycle. α-KG can also be synthesized by isocitrate dehydrogenase 1/2 wild type (IDH1/2wt) enzymes from isocitrate (Iso-C), with the consumption of NADP+ and release of NADPH. NADPH is canalized to other metabolic pathways such as the fatty acid synthesis catalyzed by the fatty acids synthase (FASN). The isocitrate dehydrogenase 1/2 mutant (IDH1/2mt) enzymes further catalyze the conversion of α-KG into the onco-metabolite, 2-hydroxyglutarate (D2-HG), with NADPH consumption. Different Gln-derived TCA cycle intermediates such as fumarate (Fum), malate (Mal), citrate (Citr), and acetyl-CoA (Ac-CoA) can be deviated to supply fatty acid synthesis.

Possible Homo sapiens genes, matched automatically to the figure's text: GLS, IDH1, MAL, FASN
